EC 3.4.21.62: Subtilisin (BRENDA) (part 5 of 11)
Reaction: Hydrolysis of proteins with broad specificity for peptide bonds, and a preference for a large uncharged residue in P1. Hydrolyses peptide amides
kcat in Bacillus subtilis: 0.022 s-1 for acetyl-L-Phe (30°C, pH 8.0) [Glowacka 2005]; 0.04 s-1 for acetyl-L-Tyr ethyl ester (30°C, pH 8.0) [Glowacka 2005]; 0.04 s-1 for Urea-denatured hemoglobin (30°C, pH 8.0) [Glowacka 2005]; 0.1 s-1 for acetyl-L-Tyr (30°C, pH 8.0) [Glowacka 2005]; 0.38 s-1 for acetyl-L-Phe ethyl ester (30°C, pH 8.0) [Glowacka 2005]; 64.3 s-1 for Glp-Ala-Ala-Leu-p-nitroanilide (in 2% DMF) [Anikina 2006]; 70.9 s-1 for Z-Ala-Ala-Leu-p-nitroanilide (in 20% DMF) [Anikina 2006]; 80 s-1 for Glp-Ala-Ala-Leu-p-nitroanilide (in 2% DMSO) [Anikina 2006]; 100 s-1 for Z-Ala-Ala-Leu-p-nitroanilide (in 20% DMSO) [Anikina 2006]; 15 s-1 for succinyl-L-Ala-L-Ala-L-Pro-L-Phe-4-methyl-coumaryl-7-amide (pH 8.5, 37°C, recombinant wild-type enzyme, in presence of 2 M GdmCl) [Li 2012]; 34 s-1 for succinyl-L-Ala-L-Ala-L-Pro-L-Phe-4-methyl-coumaryl-7-amide (pH 8.5, 37°C, recombinant mutant S62I/A153V/G166S/I205V, in presence of 2 M GdmCl) [Li 2012]; 35 s-1 for succinyl-L-Ala-L-Ala-L-Pro-L-Phe-4-methyl-coumaryl-7-amide (pH 8.5, 37°C, recombinant wild-type enzyme, in presence of SDS) [Li 2012]; 42 s-1 for succinyl-L-Ala-L-Ala-L-Pro-L-Phe-4-methyl-coumaryl-7-amide (pH 8.5, 37°C, recombinant mutant S62I/A153V/G166S/I205V, in absence of GdmCl or SDS) [Li 2012]; 45 s-1 for succinyl-L-Ala-L-Ala-L-Pro-L-Phe-4-methyl-coumaryl-7-amide (pH 8.5, 37°C, recombinant mutant S62I/A153V/G166S/I205V, in presence of SDS) [Li 2012]; 50 s-1 for succinyl-L-Ala-L-Ala-L-Pro-L-Phe-4-methyl-coumaryl-7-amide (pH 8.5, 37°C, recombinant wild-type enzyme, in absence of GdmCl or SDS) [Li 2012]; 62 s-1 for succinyl-L-Ala-L-Ala-L-Pro-L-Phe-4-methyl-coumaryl-7-amide (pH 8.5, 37°C, recombinant mutant G166M, in presence of 2 M GdmCl) [Li 2012]; 65 s-1 for succinyl-L-Ala-L-Ala-L-Pro-L-Phe-4-methyl-coumaryl-7-amide (pH 8.5, 37°C, recombinant mutant S62I, in presence of SDS) [Li 2012]; 70 s-1 for succinyl-L-Ala-L-Ala-L-Pro-L-Phe-4-methyl-coumaryl-7-amide (pH 8.5, 37°C, recombinant mutant S62I/G166M, in presence of 2 M GdmCl) [Li 2012]; 81 s-1 for succinyl-L-Ala-L-Ala-L-Pro-L-Phe-4-methyl-coumaryl-7-amide (pH 8.5, 37°C, recombinant mutant S62I/G166M, in presence of SDS) [Li 2012]; 102 s-1 for succinyl-L-Ala-L-Ala-L-Pro-L-Phe-4-methyl-coumaryl-7-amide (pH 8.5, 37°C, recombinant mutant S62I, in absence of GdmCl or SDS) [Li 2012]; 104 s-1 for succinyl-L-Ala-L-Ala-L-Pro-L-Phe-4-methyl-coumaryl-7-amide (pH 8.5, 37°C, recombinant mutant G166M, in presence of SDS) [Li 2012]; 123 s-1 for succinyl-L-Ala-L-Ala-L-Pro-L-Phe-4-methyl-coumaryl-7-amide (pH 8.5, 37°C, recombinant mutant S62I/G166M, in absence of GdmCl or SDS) [Li 2012]
kcat in Bacillus subtilis: 141 s-1 for succinyl-L-Ala-L-Ala-L-Pro-L-Phe-4-methyl-coumaryl-7-amide (pH 8.5, 37°C, recombinant mutant G166M, in absence of GdmCl or SDS) [Li 2012]; 40.8 s-1 for N-succinyl-Ala-Ala-Pro-Phe-4-nitroanilide (recombinant enzyme, 5°C, pH 8.6) [Oskarsson 2019]; 193.1 s-1 for N-succinyl-Ala-Ala-Pro-Phe-4-nitroanilide (recombinant enzyme, 25°C, pH 7.4) [Oskarsson 2019]; 225.7 s-1 for N-succinyl-Ala-Ala-Pro-Phe-4-nitroanilide (recombinant enzyme, 25°C, pH 8.6) [Oskarsson 2019]; 248.7 s-1 for N-succinyl-Ala-Ala-Pro-Phe-4-nitroanilide (recombinant enzyme, 25°C, pH 9.4) [Oskarsson 2019]; 552.3 s-1 for N-succinyl-Ala-Ala-Pro-Phe-4-nitroanilide (recombinant enzyme, 45°C, pH 8.6) [Oskarsson 2019]
kcat/KM in Bacillus subtilis: 354.8 mM-1 s-1 for N-succinyl-Ala-Ala-Pro-Phe-4-nitroanilide (recombinant enzyme, 5°C, pH 8.6) [Oskarsson 2019]; 975.25 mM-1 s-1 for N-succinyl-Ala-Ala-Pro-Phe-4-nitroanilide (recombinant enzyme, 25°C, pH 7.4) [Oskarsson 2019]; 1268 mM-1 s-1 for N-succinyl-Ala-Ala-Pro-Phe-4-nitroanilide (recombinant enzyme, 25°C, pH 8.6) [Oskarsson 2019]; 1869.9 mM-1 s-1 for N-succinyl-Ala-Ala-Pro-Phe-4-nitroanilide (recombinant enzyme, 25°C, pH 9.4) [Oskarsson 2019]; 2433 mM-1 s-1 for N-succinyl-Ala-Ala-Pro-Phe-4-nitroanilide (recombinant enzyme, 45°C, pH 8.6) [Oskarsson 2019]
Specific activity in Bacillus subtilis: 28.1 µmol/min/mg (pH 8.0, 30°C) [Glowacka 2005]; 4357 µmol/min/mg (pH 10.0, 30°C) [Uchida 2004]; 876 µmol/min/mg (purified recombinant enzyme, pH 8.6, 25°C) [Oskarsson 2019]
Function in Bacillus subtilis: physiological function (significantly inhibits carrageenan-induced mouse tail thrombus formation in vivo. Inhibition activity increases along with the injection amount of subtilisin QK, which presents linearity relationship. When the amount of subtilisin QK reaches 12000 IU, thrombus nearly disappears in mouse tail) [Yan 2009]; structure molecular modeling using the crystal structure of the pro-subtilisin E complex, PDB ID 1SCJ, the active site Cys221 is replaced with the catalytic serine, molecular dynamics simulation, overview [Li 2012]; evolution (enzyme subtilisin E-S7 (SES7) has 3 amino acids different from subtilisin E (1SCJ): S85A, T130S, and T162S) [Tang 2019]; the salt-bridge triad Gln125-Gln377-Gln381 in subtilisin E contributes to thermostability and activity. The Q125 residue is important for catalytic activity [Price 2019]; evolution (subtilisin QK is highly homologous to nattokinase (NK, Q548F3)) [Zhou 2017]
Localisation in Bacillus subtilis: extracellular [Ottesen 1970, Jan 2000, Oskarsson 2019]; cell wall [Lanigan-Gerdes 2007]
Source tissue in Bacillus subtilis: culture medium [Ottesen 1970]
Post-translational modification in Bacillus subtilis: contains no carbohydrate [Ottesen 1970]; proteolytic modification (propeptide is absolutely required to fold into a kinetically trapped conformer. Comparison of folding kinetics and intermediates with intracellular serine proteases) [Subbian 2004]; proteolytic modification (the enzyme propeptide is cleaved to the mature form) [Tang 2019]
Variants in Bacillus subtilis: mutant lacking three secreted serine proteases regulated by sigma-H, subtilisin, Epr and Vpr, produce less CSF and has less proCSF-processing activity [Lanigan-Gerdes 2007]; K211P/R212A (mutant is more thermostable compared to wild-type, half-life at 60°C 10times longer compared to wild-type. Molecular dynamics simulation at 10°C and 90°C reveal that the average global flexibility of both variants is slightly higher than wild-type) [Martinez 2011]; K211P/R212A/S145I/S175T/K221E/N291I/S295T (mutant is more thermostable compared to wild-type, half-life at 60°C 500times longer compared to wild-type. Molecular dynamics simulation at 10°C and 90°C reveal that the average global flexibility of both variants is slightly higher than wild-type) [Martinez 2011]; A153V (site-directed mutagenesis, the mutant shows increased activity without detergents compared to the wild-type, but does not show improved properties in chaotropic conditions) [Li 2012]; G166M (site-directed mutagenesis, the mutant shows increased activity without detergents compared to the wild-type, and improved properties in chaotropic conditions) [Li 2012]; G166S (site-directed mutagenesis, the mutant shows increased activity without detergents compared to the wild-type, and improved properties in chaotropic conditions) [Li 2012]; I205V (site-directed mutagenesis, the mutant shows increased activity without detergents compared to the wild-type, but does not show improved properties in chaotropic conditions) [Li 2012]; directed evolution of subtilisin E into a highly active and guanidinium chloride- and sodium dodecylsulfate-tolerant protease, subtilisin E is engineered into a chaotolerent protease, the enzyme gains a protease stability improved in a chaotropic salt (GdmCl) or a detergent (SDS), nultiple screening, overview [Li 2012]; S62I (site-directed mutagenesis, the mutant shows increased activity without detergents compared to the wild-type, and slightly improved properties in chaotropic conditions) [Li 2012]; S62I/A153V/G166S/I205V (site-directed mutagenesis, the mutant shows increased activity without detergents compared to the wild-type, and highly improved properties in chaotropic conditions) [Li 2012]; S62I/G166M (site-directed mutagenesis, the mutant shows increased activity without detergents compared to the wild-type, and highly improved properties in chaotropic conditions) [Li 2012]; N218S (site-directed mutagenesis, the mutant shows increased activity and stability in the presence of GdmCl or SDS compared to the wild-type enzyme) [Li 2014]
Variants in Bacillus subtilis: S62I/A153V/G166S/I205V (site-directed mutagenesis, the mutant shows increased activity and stability in the presence of GdmCl or SDS compared to the wild-type enzyme) [Li 2014]; S62I/A153V/G166S/I205V/N218S/T224A (site-directed mutagenesis, the mutant shows high activity and stability in the presence of GdmCl or SDS compared to the wild-type enzyme) [Li 2014]; S62I/A153V/G166S/T224A/T240S (site-directed mutagenesis, the mutant shows high activity and stability in the presence of GdmCl or SDS compared to the wild-type enzyme) [Li 2014]; S62I/A153V/G166S/T224A/T240S (site-directed mutagenesis, the mutant shows increased activity and stability in the presence of GdmCl or SDS compared to the wild-type enzyme) [Li 2014]; T224A (site-directed mutagenesis, the mutant shows increased activity and stability in the presence of GdmCl or SDS compared to the wild-type enzyme) [Li 2014]; S221C (site-directed mutagenesis, mutation of the critical catalytic residue Ser221 of SES7 to a cysteine to avoid protease self-digestion) [Tang 2019]; CRISPR-Cas9 in situ engineering of subtilisin E in Bacillus subtilis by usage of a flexible, co-transformation approach where the single guide RNA is inserted in a plasmid for Cas9 co-expression, and the donor DNA is supplied as a linear PCR product observing an editing efficiency of 76%. The method allows multiple, rapid rounds of in situ editing of the subtilisin E gene to incorporate a salt bridge triad present in the Bacillus clausii thermotolerant homologue, M-protease. Method, overview. The enzyme mutant obtained shows increased thermotolerance and activity [Price 2019]; Q125/Q377E/Q381R (site-directed mutagenesis, the mutant shows increased thermotolerance compared to the wild-type enzyme, but is 60% less active than the wild-type) [Price 2019]; Q125R (site-directed mutagenesis, the mutant does not show increased thermotolerance compared to the wild-type enzyme, it is 60% less active than the wild-type) [Price 2019]; Q377E (site-directed mutagenesis, the mutant shows increased thermotolerance and an increase in protease activity of 46.5% compared to the wild-type enzyme) [Price 2019]; Q381R (site-directed mutagenesis, the mutant shows increased thermotolerance and an increase in protease activity of 46.5% compared to the wild-type enzyme) [Price 2019]
Subunits in Bacillus subtilis: x * 27000, SDS-PAGE [Glowacka 2005]; N-terminal amino acid sequence [Choi 2005]; x * 31000, SDS-PAGE, x * 27636, mass spectrometry [Uchida 2004]; monomer [Almog 2008]; monomer (SDS-PAGE, 1 * 16900 Da) [Rai 2010]; x * 28800, recombinant mature enzyme, SDS-PAGE, x * 37400, proenzyme, SDS-PAGE [Tang 2019]
Molecular weight in Bacillus subtilis: amino acid sequence of: subtilisin BPN' [Ottesen 1970, Nedkov 1985]; subtilisin Carlsberg [Nedkov 1985]; subtilisin amylosacchariticus [Nedkov 1985]; subtilisin DY [Nedkov 1985]; characterization of a folding intermediate [Eder 1993]; 27000 Da (x * 27000, SDS-PAGE) [Glowacka 2005]; 27636 Da (x * 31000, SDS-PAGE, x * 27636, mass spectrometry) [Uchida 2004]; 31000 Da (x * 31000, SDS-PAGE, x * 27636, mass spectrometry) [Uchida 2004]; 62000 Da (purified prosubtilisin JB1, Western blotting analysis) [Sung 2010]; 16900 Da (SDS-PAGE) [Rai 2010]; 38000 Da (SDS-PAGE) [Ghasemi 2012]
pH optimum in Bacillus subtilis: 10 [Uchida 2004, Rai 2010]; 7.5 (recombinant prosubtilisin JB1, at 37°C) [Sung 2010]; 8.5 (assay at) [Li 2012, Li 2014]; 7.4 (assay at) [Tang 2019]; 7.4-8.6 (assay at) [Oskarsson 2019]; 6.5 (thrombolytic activity assay at) [Zhou 2017]
pH range in Bacillus subtilis: 7-11 (at pH 7.0, 75% of maximum activity) [Uchida 2004]; 4-8 (recombinant prosubtilisin JB1, at 37°C) [Sung 2010]; 7.4-9.4 (the catalytic efficiency (kcat/Km) increases with pH from 7.4 to 9.4 when measured at 25°C, both as a result of increased kcat and lowered Km) [Oskarsson 2019]
Temperature optimum in Bacillus subtilis: 60 °C [Glowacka 2005]; 50 °C [Uchida 2004]; 45 °C [Rai 2010]; 37 °C (assay at) [Li 2012, Li 2014]; 65 °C (the activity steadily increases up to 65°C) [Oskarsson 2019]; 37 °C (thrombolytic activity assay at) [Zhou 2017]
Temperature range in Bacillus subtilis: 30 °C (about 40% of maximum activity) [Glowacka 2005]; 30-60 °C (at 30°C, 78% of maximum activity) [Uchida 2004]; cold adapted, negatively charged residues on the surface may be responsible for cold adaptation [Almog 2008]
pI in Bacillus subtilis: 8.4 (isoelectric focusing) [Glowacka 2005]
pH stability in Bacillus subtilis: 5.5-9 (stable) [Gololobov 1992]; 4.5 (24 h, complete loss of activity) [Ricchelli 1982]; 5.5-10 (24 h, stable) [Ricchelli 1982]; 3-11 (stable within this range) [Choi 2005]
Thermal stability in Bacillus subtilis: 50 °C (3 h, 30% loss of activity, thermostable strain) [Kamal 1995]; 50 °C (stable below) [Gololobov 1992]; 55 °C (stable up to) [Uchida 2004]; 60 °C (30 min, 85% resiudal activity) [Uchida 2004]
Stability in Bacillus subtilis: Substrate binding stabilizes the enzyme [Gololobov 1992]; Urea, 8 M, only slow loss of ordered structure and caseinolytic activity [Ricchelli 1982]; stability of wild-type an dmutant enzymes in the presence of GdmCl or SDS, overview [Li 2014]
Organic solvents in Bacillus subtilis: 2-methyl-2-propanol (effect on synthesis of benzyloxycarbonyl-L-Asp-L-Ser-NH2, yield of dipeptide is 56.9% at 85% 2-methyl-2-propanol) [Hou 2006]; acetonitrile (effect on synthesis of benzyloxycarbonyl-L-Asp-L-Ser-NH2, yield of dipeptide is 75.5% at 85% acetonitrile) [Hou 2006]; chloroform (effect on synthesis of benzyloxycarbonyl-L-Asp-L-Ser-NH2, yield of dipeptide is 51.3% at 85% chloroform) [Hou 2006]; dimethylformamide (effect on synthesis of benzyloxycarbonyl-L-Asp-L-Ser-NH2, yield of dipeptide is 33.55% at 85% dimethylformamide) [Hou 2006]; Ethanol (effect on synthesis of benzyloxycarbonyl-L-Asp-L-Ser-NH2, yield of dipeptide is 49.4% at 85% ethanol) [Hou 2006]; Ethyl acetate (effect on synthesis of benzyloxycarbonyl-L-Asp-L-Ser-NH2, yield of dipeptide is 43.7% at 85% ethyl acetate) [Hou 2006]; Methanol (effect on synthesis of benzyloxycarbonyl-L-Asp-L-Ser-NH2, yield of dipeptide is 16.3% at 85% methanol) [Hou 2006]; Methanol (effect on synthesis of benzyloxycarbonyl-L-Asp-L-Ser-NH2, yield of dipeptide is 33.55% at 85% methanol) [Hou 2006]
Crystal structure in Bacillus subtilis: X-ray analysis [Betzel 1993]; crystal structure of subtilisin E with PMSF inhibitor at 2 A resolution [Chu 1995]; subtilisin S41 surface is rich in hydrophilic residues, particularly Asp, which may contribute to its adaptation to psychrophilic conditions [Almog 2008]; purified recombinant His-tagged enzyme, mixing of 30 mg/ml protein in 30 mM Tris-HCl, pH 7.4, and 150 mM NaCl, with 0.15 M ammonium sulfate, 15% w/v PEG 4000, 0.1 M Tris-HCl, pH 8.0, X-ray diffraction structure determination and analysis at 1.83-1.90 A, molecular replacement and modeling [Tang 2019]
Cloning in Bacillus subtilis: replacement of the Bacillus subtilis subtilisin structural gene with an in vitro-derived deletion mutant [Stahl 1984]; subtilisin E produced in Escherichia coli [Ohta 1990]; aprE gene rraprE [Jan 2000]; prosubtilisin JB1 cloned into the GST fusion protein expression vector pGEX-4T-1 and transformed into Escherichia coli DH5alphaMCR [Sung 2010]; subtilisin gene from Bacillus subtilis PTCC 1023 is cloned into the vector pET-15b and expressed in Escherichia coli strain BL21 [Ghasemi 2012]; gene aprE, construction of error-prone PCR libraries, recombinant expression of wild-type and mutant enzymes in Bacillus subtilis strain WB600 and secretion to the culture medium [Li 2012]; gene aprE, recombinant expression of wild-type and mutant enzymes in Bacillus subtilis strain WB600 and secretion to the culture medium [Li 2014]; recombinant expression of His-tagged enzyme in Escherichia coli strain BL21(DE3) [Tang 2019]; gene vpr, recombinant expression of extracellular enzyme in Escherichia coli strain XL10-Gold from pET 11a vector, high-level expression of the cold adapted subtilase, VPR, utilizing the rhamnose titratable T7 system of Lemo21 in presence of Ca2+ ions (best at about 100 mM) and rhamnose (best at about 0.076 mM) resulting in a dramatic increase of soluble protein compared to the other systems. Method evaluation, overview. In the absence of rhamnose, toxic effects of the proteinase are clearly observed, as cultures grow slower and end up at lower cell density. Addition of Ca2+ increases the yield of soluble protein. The calcium present in the growth medium is not only aiding in correct folding and stabilization of VPR but is also increasing the resistance of Lemo21 against the toxic effects caused by enzyme VPR [Oskarsson 2019]; gene aprE, genetic structure, recombinant expression of wild-type and mutant enzymes in Bacillus subtilis strain 168 [Price 2019]; recombinant expression of the codon-optimized gene encoding enzyme subtilisin QK in Pichia pastoris strain GS115, the thrombolytic activity of QK reaches 112000 IU (urokinase unit) per ml and the specific activity is 14,679 IU/mg under optimal culture and fermentation conditions, method optimization, detailed overview [Zhou 2017]
Purification in Bacillus subtilis: purification of pro-subtilisin E wild-type and mutant (Asp32 to Asn) and intramolecular autoprocessing to active subtilisin E in vitro [Ohta 1990]; prosubtilisin purified by ammonium sulfate precipitation and gel filtration [Sung 2010]; by gel filtration [Yan 2009]; purified to 23.5fold by a combination of cation and anion exchange chromatography, ethanol precipitation followed by reverse-phase HPLC [Rai 2010]; using Ni-NTA chromatography [Ghasemi 2012]; recombinant wild-type and mutant enzymes from Bacillus subtilis strain WB600 culture supernatant by anion and cation exchange chromatography and ultrafilatration [Li 2012, Li 2014]; recombinant His-tagged enzyme from Escherichia coli strain BL21(DE3) by nickel affinity chromatography and gel filtration [Tang 2019]; recombinant extracellular enzyme 7.8fold by ammonium sulfate fractionation, N-carbobenzoxy-D-phenylalanyl-triethylenetetramine-Sepharose (z-D-Phe-TETA) affinity chromatography, hydrophobic interaction chromatography, and anion exchange chrmatography, all in presence of 10 mM Ca2+ [Oskarsson 2019]
Renaturation in Bacillus subtilis: denatured subtilisin E cannot be refolded to form active subtilisin E under the conditions used for processing (of pro-subtilisin to yield active subtilisin) [Ohta 1990]
Application in Bacillus subtilis: analysis (due to high pI-value of enzyme, it does not migrate in the electrophoretic field in the Laemmli buffer system. Fast and simple identification of enzyme by over-running electrophoretic technique with a miniscale culture supernatant) [Choi 2005]; synthesis (synthesis of benzyloxycarbonyl-L-Asp-L-Ser-NH2 with benzyloxycarbonyl-L-Asp methyl ester as acyl donor and serine amide as the nucleophile. Optimum conditions are pH 10.0, 35°C, in acetonitrile/Na2CO3-NaHCO3 buffer system, 85:15, with a dipeptide yield of 75.5%) [Hou 2006]; degradation (subtilisin releases Phr signalling peptides derived from the C-terminus of their precursor proteins, but does not release Phr peptides derived from an internal portion of its precursor proteins) [Lanigan-Gerdes 2007]; industry (subtilisin JB1 may serve as a potential source material for use in industrial applications of proteolytic enzymes and microorganisms for fishery waste degradation and fish by-product processing) [Sung 2010]
Names used in Bacillus subtilis: synonyms of subtilisin Carlsberg: subtilisin, subtilisin A, subtilopeptidase A, alcalase Novo, synonyms of subtilisin BPN': nagarse proteinase, Nagarse, BPN', subtilopeptidase C, synonyms of subtilisin Novo: bacterial proteinase Novo, subtilisin B, subtilopeptidase B [Ottesen 1970]; Subtilisin amylosacchariticus (from Bacillus subtilis var. amylosacchariticus) [Ottesen 1970]; Subtilisin DY [Genov 1982, Ricchelli 1982]; Subtilisin S41 [Almog 2008]; subtilisin 72 [Anikina 2006]; subtilisin JB1 [Sung 2010]; subtilisin QK [Yan 2009, Zhou 2017]; Alzwiprase [Rai 2010]; subtilisin-like serine protease [Rai 2010]; subtilisin [Ghasemi 2012]; subtilisin S4I [Martinez 2011]; Subtilisin E [Li 2012, Li 2014, Price 2019]; SES7 [Tang 2019]; subtilisin E-S7 [Tang 2019]; cold active subtilisin-like serine proteinase [Oskarsson 2019]; vPR [Oskarsson 2019]; aprE [Price 2019]

References:
[Ottesen 1970] Ottesen, M.; Svendsen, I. The subtilisins (1970), Methods Enzymol., 19, 199-215.
[Nedkov 1985] Nedkov, P.; Oberthur, W.; Braunitzer, G. Determination of the complete amino-acid sequence of subtilisin DY and its comparison with the primary structures of the subtilisins BPN, Carlsberg and amylosacchariticus (1985), Biol. Chem. Hoppe-Seyler, 366, 421-430.
[Kamal 1995] Kamal, M.; Höög, J.O.; Kaiser, R.; Shafqat, J.; Razzaki, T.; Zaidi, Z.H.; Jörnvall, H. Isolation, characterization and structure of subtilisin from a thermostable Bacillus subtilis isolate (1995), FEBS Lett., 374, 363-366.
[Stahl 1984] Stahl, M.L.; Ferrari, E. Replacement of the Bacillus subtilis subtilisin structural gene with an In vitro-derived deletion mutation (1984), J. Bacteriol., 158, 411-418.
[Eder 1993] Eder, J.; Rheinnecker, M.; Fersht, A.R. Folding of subtilisin BPN: characterization of a folding intermediate (1993), Biochemistry, 32, 18-26.
[Betzel 1993] Betzel, C.; Visanji, M.; Eschenburg, S.; Wilson, K.S.; Peters, K.; Fittkau, S.; Singh, T.P.; Genov, N. Crystallization and preliminary X-ray analysis of subtilisin DY, a natural mutant of subtilisin Carlsberg (1993), Arch. Biochem. Biophys., 302, 499-502.
[Ohta 1990] Ohta, Y.; Inouye, M. Pro-subtilisin E: purification and characterization of its autoprocessing to active subtilisin E in vitro (1990), Mol. Microbiol., 4, 295-304.
[Gololobov 1992] Gololobov,M.Y.; Morozova, I.P.; Vojushina, T.L.; Timokhina, E.A.; Stepanov, V.M. Subtilisin from Bacillus subtilis strain 72. The influence of substrate structure, temperature and pH on catalytic properties (1992), Biochim. Biophys. Acta, 1118, 267-276.
[Chu 1995] Chu, N.M.; Chao, Y.; Bi, R.C. The 2 A crystal structure of subtilisin E with PMSF inhibitor (1995), Protein Eng., 8, 211-215.
[Genov 1982] Genov, N.; Shopova, M.; Boteva, R.; Jori, G.; Ricchelli, F. Chemical, photochemical and spectroscopic characterization of an alkaline proteinase from Bacillus subtilis variant DY (1982), Biochem. J., 207, 193-200.
[Ricchelli 1982] Ricchelli, F.; Jori, G.; Filippi, B.; Boteva, R.; Shopova, M.; Genov, N. Effects of pH and urea on the conformational properties of subtilisin DY (1982), Biochem. J., 207, 201-205.
[Jan 2000] Jan, J.; Valle, F.; Bolivar, F.; Merino, E. Characterization of the 5' subtilisin (aprE) regulatory region from Bacillus subtilis (2000), FEMS Microbiol. Lett., 183, 9-14.
[Subbian 2004] Subbian, E.; Yabuta, Y.; Shinde, U. Positive selection dictates the choice between kinetic and thermodynamic protein folding and stability in subtilases (2004), Biochemistry, 43, 14348-14360.
[Glowacka 2005] Glowacka, A.E.; Podstawka, E.; Szczesna-Antczak, M.H.; Kalinowska, H.; Antczak, T. Kinetic and molecular properties of Bacillus subtilis IBTC-3 subtilisin (2005), Comp. Biochem. Physiol. B, 140, 321-331.
[Choi 2005] Choi, N.; Ju, S.; Lee, T.Y.; Yoon, K.; Chang, K.; Maeng, P.J.; Kim, S. Miniscale identification and characterization of subtilisins from Bacillus sp. strains (2005), J. Microbiol. Biotechnol., 15, 537-543.
[Hou 2006] Hou, R.Z.; Yang, Y.; Huang, Y.B.; Wang, H.; Zhang, N.; Liu, Y.J.; Zhang, X.Z.; Li, G. Alcalase-catalyzed, kinetically controlled synthesis of a precursor dipeptide of RGDS in organic solvents (2006), Prep. Biochem. Biotechnol., 36, 93-105.
[Uchida 2004] Uchida, H.; Kondo, D.; Yamashita, S.; Tanaka, T.; Tran, L.H.; Nagano, H.; Uwajima, T. Purification and properties of a protease produced by Bacillus subtilis CN2 isolated from a Vietnamese fish sauce (2004), World J. Microbiol. Biotechnol., 20, 579-582.
[Almog 2008] Almog, O.; Kogan, A.; de Leeuw, M.; Gdalevsky, G.Y.; Cohen-Luria, R.; Parola, A.H. Structural insights into cold inactivation of tryptophanase and cold adaptation degrees of subtilisin S41: Minireview (2008), Biopolymers, 89, 354-359.
[Lanigan-Gerdes 2007] Lanigan-Gerdes, S.; Dooley, A.N.; Faull, K.F.; Lazazzera, B.A. Identification of subtilisin, Epr and Vpr as enzymes that produce CSF, an extracellular signalling peptide of Bacillus subtilis (2007), Mol. Microbiol., 65, 1321-1333.
[Anikina 2006] Anikina, O.M.; Semashko, T.A.; Oksenoit, E.S.; Lysogorskaya, E.N.; Filippova, I.Y. Native subtilisin Karlsberg and modified subtilisin 72 as effective catalysts of peptide bond formation in organic media (2006), Russ. J. Bioorg. Chem., 32, 116-121.
[Sung 2010] Sung, J.H.; Ahn, S.J.; Kim, N.Y.; Jeong, S.K.; Kim, J.K.; Chung, J.K.; Lee, H.H. Purification, molecular cloning, and biochemical characterization of subtilisin JB1 from a newly isolated Bacillus subtilis JB1 (2010), Appl. Biochem. Biotechnol., 162, 900-911.
[Yan 2009] Yan, F.; Yan, J.; Sun, W.; Yao, L.; Wang, J.; Qi, Y.; Xu, H. Thrombolytic effect of Subtilisin QK on carrageenan induced thrombosis model in mice (2009), J. Thromb. Thrombolysis, 28, 444-448.
[Rai 2010] Rai, S.; Mukherjee, A. Statistical optimization of production, purification and industrial application of a laundry detergent and organic solvent-stable subtilisin-like serine protease (Alzwiprase) from Bacillus subtilis DM-04 (2010), Biochem. Eng. J., 48, 173-180.
[Ghasemi 2012] Ghasemi, Y.; Dabbagh, F.; Ghasemian, A. Cloning of a fibrinolytic enzyme (Subtilisin) gene from Bacillus subtilis in Escherichia coli (2012), Mol. Biotechnol., 52, 1-7.
[Martinez 2011] Martinez, R.; Schwaneberg, U.; Roccatano, D. Temperature effects on structure and dynamics of the psychrophilic protease subtilisin S41 and its thermostable mutants in solution (2011), Protein Eng. Des. Sel., 24, 533-544.
[Li 2012] Li, Z.; Roccatano, D.; Lorenz, M.; Schwaneberg, U. Directed evolution of subtilisin E into a highly active and guanidinium chloride- and sodium dodecylsulfate-tolerant protease (2012), ChemBioChem, 13, 691-699.
[Li 2014] Li, Z.; Roccatano, D.; Lorenz, M.; Martinez, R.; Schwaneberg, U. Insights on activity and stability of subtilisin E towards guanidinium chloride and sodium dodecylsulfate (2014), J. Biotechnol., 169, 87-94.
[Tang 2019] Tang, H.; Zhang, J.; Shi, K.; Aihara, H.; Du, G. Insight into subtilisin E-S7 cleavage pattern based on crystal structure and hydrolysates peptide analysis (2019), Biochem. Biophys. Res. Commun., 512, 623-628 .
[Oskarsson 2019] Oskarsson, K.R.; Kristjansson, M.M. Improved expression, purification and characterization of VPR, a cold active subtilisin-like serine proteinase and the effects of calcium on expression and stability (2019), Biochim. Biophys. Acta, 1867, 152-162 .
[Price 2019] Price, M.A.; Cruz, R.; Baxter, S.; Escalettes, F.; Rosser, S.J. CRISPR-Cas9 in situ engineering of subtilisin E in Bacillus subtilis (2019), PLoS ONE, 14, e0210121 .
[Zhou 2017] Zhou, K.; Dong, Y.; Zheng, H.; Chen, B.; Mao, R.; Zhou, L.; Wang, Y. Expression, fermentation, purification and lyophilisation of recombinant subtilisin QK in Pichia pastoris (2017), Process Biochem., 54, 1-8 .